Pathway figure: Metabolic Pathway of Cardiospecific Troponins: From Fundamental Aspects to Diagnostic Role (Comprehensive Review)
Paper: Metabolic Pathway of Cardiospecific Troponins: From Fundamental Aspects to Diagnostic Role (Comprehensive Review) . Aleksey M. Chaulin. Front Mol Biosci. 2022;9:841277. PMC9062030, F3

Caption: The main forms of circulating cardiospecific troponins (). Description. The troponin complex is released from damaged cardiomyocytes (for example, in necrosis) in various molecular forms. The triple complex (TnT-TnI-TnC) degrades into a binary complex and free cardiospecific Tns. Then the binary complex also degrades into free Tns and troponin fragments (both immunoreactive and non-immunoreactive fragments). Free cardiospecific Tns can be released from cardiomyocytes with minor injuries (psychoemotional stress and physical exertion) and then also degrade into free cardiospecific troponins (TnT and TnI) and their fragments ().
